adamantanone degradation

Organisms with evidence: Pseudomonas putida
Source: MetaCyc
The source copy stores no step order; order and directions below are inferred from shared metabolites.

Identifier: P481-PWY
Synonyms: adamantanone catabolism; adamantanone oxidation
Pathway class: Degradation/Utilization/Assimilation - Other
Expected taxonomic range: Pseudomonadota

Reactions in order:
1. adamantanone + oxygen + 2 reduced putidaredoxin [iron-sulfur] cluster + 2 H+ => 5-hydroxyadamantan-2-one + 2 oxidized putidaredoxin [iron-sulfur] cluster + H2O (EC 1.14.15.-; R421-RXN)
   enzyme: adamantanone monooxygenase [Pseudomonas putida], encoded by camC (P00183)
2. 5-hydroxyadamantan-2-one + oxygen + FMNH2 => 1-hydroxy-4-oxahomoadamantan-5-one + H2O + FMN + H+ (EC 1.14.14.108; R422-RXN)
   enzyme: 5-hydroxyadamantan-2-one 1,2-monooxygenase [Pseudomonas putida], encoded by camE25-1 (Q6STM1); cofactors: FMN
3. adamantanone + oxygen + FMNH2 => 4-oxahomoadamantan-5-one + H2O + FMN + H+ (EC 1.14.14.108; R423-RXN)
   enzyme: adamantanone 1,2-monooxygenase [Pseudomonas putida], encoded by camE25-1 (Q6STM1); cofactors: FMN
4. 4-oxahomoadamantan-5-one + oxygen + 2 reduced putidaredoxin [iron-sulfur] cluster + 2 H+ => 1-hydroxy-4-oxahomoadamantan-5-one + 2 oxidized putidaredoxin [iron-sulfur] cluster + H2O (EC 1.14.15.-; R424-RXN)
   enzyme: 4-oxahomoadamantan-5-one monooxygenase [Pseudomonas putida], encoded by camC (P00183)

Genes (2): camC, camE25-1
